Pathway figure: Schematic diagram displaying APOL1RRV-mediated downstream signaling pathway leading the activation of the RAS and participating in the progression of CKD
Paper: APOL1 Dynamics in Diabetic Kidney Disease and Hypertension. Pravin C. Singhal, et al. Biomolecules. 2025 Feb;15(2). PMC11853202, F5
Automatic matches of the figure's words to Homo sapiens gene names (unchecked): MIR193A, VDR, WT1

Caption: Schematic diagram displaying APOL1RRV-mediated downstream signaling pathway leading the activation of the RAS and participating in the progression of CKD. Vitamin D Receptor (VDR); Wilms Tumor Type (WT) 1
